MNXR171007: reaction in the MetaNetX namespace

Reaction: diphosphate + premutilin = mutildienyl diphosphate + H2O
Mass and charge balanced.

The same reaction in each source database:
- Rhea 57924: mutildienyl diphosphate + H2O = premutilin + diphosphate
